L-lysine--[L-lysyl-carrier protein] ligase
Rhea reaction RHEA:82147

Enzyme classification: EC 6.2.1.77, L-lysine--[L-lysyl-carrier protein] ligase
Equation: holo-[peptidyl-carrier protein] + L-lysine + ATP = L-lysyl-[peptidyl-carrier protein] + AMP + diphosphate
Left side:
- holo-[peptidyl-carrier protein]: GENERIC:11480; reactive part O-(pantetheine-4'-phosphoryl)-L-serine residue (CHEBI:64479)
- L-lysine [L-lysinium(1+)]: CHEBI:32551; formula C6H15N2O2, charge 1; SMILES [NH3+]CCCC[C@H]([NH3+])C(=O)[O-]
- ATP [ATP(4−)]: CHEBI:30616; formula C10H12N5O13P3, charge -4; SMILES Nc1ncnc2c1ncn2[C@@H]1O[C@H](COP(=O)([O-])OP(=O)([O-])OP(=O)([O-])[O-])[C@@H](O)[C@H]1O
Right side:
- L-lysyl-[peptidyl-carrier protein]: GENERIC:19819; reactive part O-[S-(L-lysyl)pantetheine-4'-phosphoryl]-L-serine residue (CHEBI:192518)
- AMP [adenosine 5'-monophosphate(2−)]: CHEBI:456215; formula C10H12N5O7P, charge -2; SMILES Nc1ncnc2c1ncn2[C@@H]1O[C@H](COP(=O)([O-])[O-])[C@@H](O)[C@H]1O
- diphosphate [diphosphate(3−)]: CHEBI:33019; formula HO7P2, charge -3; SMILES O=P([O-])([O-])OP(=O)([O-])O
Reaction SMILES (left to right): *N[C@@H](COP(=O)([O-])OCC(C)(C)[C@@H](O)C(=O)NCCC(=O)NCCS)C(*)=O.[NH3+]CCCC[C@H]([NH3+])C(=O)[O-].NC1=NC=NC2=C1N=CN2[C@@H]1O[C@H](COP(=O)([O-])OP(=O)([O-])OP(=O)([O-])[O-])[C@@H](O)[C@H]1O>>*N[C@@H](COP(=O)([O-])OCC(C)(C)[C@@H](O)C(=O)NCCC(=O)NCCSC(=O)[C@@H]([NH3+])CCCC[NH3+])C(*)=O.NC1=NC=NC2=C1N=CN2[C@@H]1O[C@H](COP(=O)([O-])[O-])[C@@H](O)[C@H]1O.O=P([O-])([O-])OP(=O)([O-])O
Status: approved, chemically balanced.
Cross-references: MetaCyc RXN-22666; KEGG R13534
Comment: Multi-step reaction: RHEA:78615 and RHEA:82155 RHEA:82147 part of RHEA:75547

Enzymes curated in Swiss-Prot (3 proteins, 3 organisms):
- Streptomyces coeruleorubidus: scoA, Isonitrile lipopeptide synthase (P0DX16; physiological direction left-to-right; experimental; PMID:28634299, PMID:29906336)
- Mycobacterium marinum (strain ATCC BAA-535 / M): mmaA, Isonitrile lipopeptide synthase (B2HKL9; physiological direction left-to-right; curator inference; PMID:28634299)
- Mycobacterium tuberculosis (strain ATCC 25618 / H37Rv): nrp, Isonitrile lipopeptide synthase (Q10896; physiological direction left-to-right; by similarity)

Literature: PMID:28634299
